Candidate Homo sapiens genes, from OCR of the figure and alias matching: CD36, CCL2, AOC2, OGDH, HDAC3, NCOR1, NR1D1, C3, NAMPT, LOX, P2RY6, ACER1, CYSLTR2, MROS, NLRP3

Caption: Mitochondrial dysfunction in aortic disease pathogenesis. This schematic highlights mitochondrial metabolic alterations implicated in the development of aortic aneurysm and dissection (AAD). (a) TCA cycle metabolic reprogramming. This panel illustrates disruptions in the TCA cycle contributing to AAD progression, integrating mechanisms from three key studies. Pathways are color-coded for clarity: Blue represents the NR1D1-ACO2 axis, in which the nuclear receptor NR1D1 targets mitochondrial ACO2 to regulate TCA cycle flux and abdominal aortic aneurysm (AAA) development. Red highlights succinate accumulation as a biomarker and therapeutic target that drives AAD’s inflammation, oxidative stress, and extracellular matrix (ECM) degradation. Orange depicts ANK deficiency-mediated cytosolic citrate buildup, which promotes histone acetylation, CCL2/IL-6 expression, and MMP activation, exacerbating aortic aneurysm formation. (b) Electron transport chain (ETC) dysfunction. This panel depicts mitochondrial oxidative phosphorylation (OXPHOS) impairments in aortic cells, drawing from three seminal studies on aortic disease. Downregulation of nicotinamide phosphoribosyltransferase (NAMPT) leads to NAD+ depletion, impairing OXPHOS in vascular smooth muscle cells (VSMCs), promoting cell senescence, DNA damage, and synthetic phenotype switching. NAMPT-enriched extracellular vesicles from mesenchymal stem cells restore NAMPT levels and mitigate AAA. CD36 signaling in macrophages, triggered by oxidized LDL, shifts mitochondrial metabolism from OXPHOS to superoxide production, upregulating fatty acid uptake, downregulating fatty acid oxidation (FAO), and activating NFκB for inflammatory cytokine release. TNF signaling dampens OXPHOS by enhancing AP-1 transcriptional activity, which drives VSMC degenerative programs. CoQ10 or AP-1 inhibitors rescue OXPHOS and improve survival. (c) Dysregulated lipid metabolism and mitochondrial injury. This panel summarizes dysregulated lipid pathways in vascular cells during AAA and atherosclerosis. PKM2 in T lymphocytes drives EV release enriched in polyunsaturated fatty acids (PUFAs) and phospholipids, inducing macrophage iron accumulation, lipid peroxidation, migration, and AAA. Triglycerides inhibit lysyl oxidase (LOX) maturation and reduce LOX activity, and hypertriglyceridemia is a key contributor to AAA pathogenesis. Platelet ACER1 deficiency elevates ceramides, activating p38 MAPK to promote pro-inflammatory cytokine secretion; ACER1-mediated ceramide catabolism mitigates inflammation and AAA. Long-chain ceramides act as endogenous ligands for the G protein-coupled receptors CYSLTR2 and P2RY6 on endothelial cells and macrophages. This direct receptor activation triggers Gq signaling and NLRP3 inflammasome activation, aggravating plaque inflammation independently of cholesterol levels. Endothelial soluble epoxide hydrolase (sEH) upregulation metabolizes PUFAs to diols, disrupting mitochondrial protein-cholesterol associations, inhibiting complex I, elevating ROS, reducing membrane potential, activating TGFβ, and promoting atherosclerosis progression. This figure was created with Biorender.com
Paper: Metabolic reprogramming in aortic diseases: insights from metabolomics and therapeutic opportunities. Yingjie Liu, et al. Med Rev (2021). 2026 Mar 20;6(2). PMC13134699, F3
Pathway figure: Mitochondrial dysfunction in aortic disease pathogenesis
